Signaling model for hypoxic activation of HIF-1
Mitochondrial Reactive Oxygen Species Activation of p38 Mitogen-Activated Protein Kinase Is Required for Hypoxia Signaling. Brooke M. Emerling, et al. Mol Cell Biol. 2005 Jun;25(12):4853-4862. PMC1140591, F7

A signaling model for hypoxic activation of HIF-1. Based on our current findings we propose that hypoxia stimulates oxidant production within mitochondria. These oxidants interact with an unknown protein “X” in the cytosol to activate MKK3/6 and p38α MAPK. The activation of the p38 MAPK signaling pathway results in the decrease in hydroxylation of the HIF-1α protein at proline and asparagine residues resulting in the activation of HIF-1. By contrast, anoxia or iron chelators (DFO) during normoxia inhibit hydroxylation directly by limiting the availability of oxygen as a substrate and iron as a cofactor, respectively. Thus, anoxia or DFO does not require signaling pathways for the activation of HIF-1. Hypoxia and anoxia have distinct signaling mechanisms to activation HIF-1.

Text mining of the figure suggests these Mus musculus genes: oh, Vhl, Hif1a
